Organism: Homo sapiens

Subunits
Methylosome subunit pICln (CLNS1A, UniProt P54105). The interaction with Sm proteins inhibits their assembly on U RNA and interferes with snRNP biogenesis. Inhibits the binding of survival motor neuron protein (SMN) to Sm proteins. May participate in cellular volume control by activation of a swelling-induced chloride conductance pathway
Protein arginine N-methyltransferase 5 (PRMT5, UniProt O14744), EC 2.1.1.-; 2.1.1.125. Arginine methyltransferase that can both catalyze the formation of omega-N monomethylarginine (MMA) and symmetrical dimethylarginine (sDMA), with a preference for the formation of MMA. Specifically mediates the symmetrical dimethylation of arginine residues in the small nuclear ribonucleoproteins Sm D1 (SNRPD1) and Sm D3 (SNRPD3); such methylation being required for the assembly and biogenesis of snRNP core particles. Methylates SUPT5H. Mono- and dimethylates arginine residues of myelin basic protein (MBP) in vitro. Plays a role in the assembly of snRNP core particles. May play a role in cytokine-activated transduction pathways. Negatively regulates cyclin E1 promoter activity and cellular proliferation. May regulate the SUPT5H transcriptional elongation properties. May be part of a pathway that is connected to a chloride current, possibly through cytoskeletal rearrangement. Methylates histone H2A and H4 'Arg-3' during germ cell development. Methylates histone H3 'Arg-8', which may repress transcription. Methylates the Piwi proteins (PIWIL1, PIWIL2 and PIWIL4), methylation of Piwi proteins being required for the interaction with Tudor domain-containing proteins and subsequent localization to the meiotic nuage. Methylates RPS10. Attenuates EGF signaling through the MAPK1/MAPK3 pathway acting at 2 levels. First, monomethylates EGFR; this enhances EGFR 'Tyr-1197' phosphorylation and PTPN6 recruitment, eventually leading to reduced SOS1 phosphorylation. Second, methylates RAF1 and probably BRAF, hence destabilizing these 2 signaling proteins and reducing their catalytic activity. Required for induction of E-selectin and VCAM-1, on the endothelial cells surface at sites of inflammation. Methylates HOXA9. Methylates and regulates SRGAP2 which is involved in cell migration and differentiation.
Small nuclear ribonucleoprotein Sm D1 (SNRPD1, UniProt P62314). Core component of the spliceosomal U1, U2, U4 and U5 small nuclear ribonucleoproteins (snRNPs), the building blocks of the spliceosome. Thereby, plays an important role in the splicing of cellular pre-mRNAs. Most spliceosomal snRNPs contain a common set of Sm proteins SNRPB, SNRPD1, SNRPD2, SNRPD3, SNRPE, SNRPF and SNRPG that assemble in an heptameric protein ring on the Sm site of the small nuclear RNA to form the core snRNP. May act as a charged protein scaffold to promote snRNP assembly or strengthen snRNP-snRNP interactions through nonspecific electrostatic contacts with RNA.
Small nuclear ribonucleoprotein Sm D3 (SNRPD3, UniProt P62318). Core component of the spliceosomal U1, U2, U4 and U5 small nuclear ribonucleoproteins (snRNPs), the building blocks of the spliceosome. Thereby, plays an important role in the splicing of cellular pre-mRNAs. Most spliceosomal snRNPs contain a common set of Sm proteins SNRPB, SNRPD1, SNRPD2, SNRPD3, SNRPE, SNRPF and SNRPG that assemble in an heptameric protein ring on the Sm site of the small nuclear RNA to form the core snRNP. As part of the U7 snRNP it is involved in histone 3'-end processing.

Enzyme or complex: 20S methylosome-SmD complex